Protein: MMP14 (matrix metallopeptidase 14)
Species: Homo sapiens
Database: PhosphoSitePlus regulatory sites
Protein type: EC 3.4.24.80; Membrane protein, integral; Motility/polarity/chemotaxis; Protease
UniProt: P50281

Modified sites with a known effect (3):
- T567 phosphorylation: FFFRRHGtPRRLLYC | domain DUF3377 | function: molecular association, regulation; intracellular localization; phosphorylation | process: cell motility, induced; cell growth, induced; cell adhesion, induced; cell motility, altered; cell growth, altered | protein binding: ITGA5 (induced) | note: promote ovarian cancer intraperitoneal metastatic dissemination;  increases cell migration and invasion ; required for MMP14 internalization and trafficking | PMID 19458085; 22002060; 28655772
- Y573 phosphorylation: GTPRRLLyCQRSLLD | domain DUF3377 | function: molecular association, regulation; intracellular localization | process: cell cycle regulation; carcinogenesis, induced; carcinogenesis, altered; cell motility, altered; transcription, induced; cell growth, altered | protein binding: P130Cas (induced); FAK (induced) | note: peptide antagonist (ACM-14) carrying mutation (Y573F) of this site inhibits tumor cell proliferation ; MMP14 overexpression induces CSF-2, CSF-3 gene expression and requires Y573-p.; ECM degradation at focal adhesions | PMID 17389600; 18621744; 19509114; 20651331; 22291036; 23548906
- K581 ubiquitylation: CQRSLLDkV______ | domain DUF3377 | function: intracellular localization | note: modulates trafficking and cell surface recycling of the protease, degradation of and invasion through type-I collagen | PMID 22315223
